Regulon: RutR regulon
Species: Burkholderia sp. 383
Database: RegPrecise 3
Biological process: Pyrimidine utilization
Effector: Uracil
Regulator family: TetR
Regulator locus tag: Bcep18194_C6653
Regulog: RutR - Burkholderia
Regulator type: Transcription factor
Regulation mode: repressor (activator)
Size: 6 genes in 2 operons
Method: comparative genomics reconstruction; positions are relative to the first gene's start codon

Regulated operons:
Operon pydC-pydX-pydA-pydP-pydB
  Site: ACCTGTCCAATCGGACAGGA at -180 (score 6.8)
  pydC (Bcep18194_C6654): Beta-ureidopropionase (EC 3.5.1.6)
  pydX (Bcep18194_C6655): Pyridine nucleotide-disulphide oxidoreductase associated with reductive pyrimidine catabolism
  pydA (Bcep18194_C6656): Dihydropyrimidine dehydrogenase [NADP+] (EC 1.3.1.2); Dihydroorotate dehydrogenase (EC 1.3.3.1)
  pydP (Bcep18194_C6657): Pyrimidine permease in reductive pathway
  pydB (Bcep18194_C6658): Dihydropyrimidinase (EC 3.5.2.2)
Operon rutR
  Site: TCCTGTCCGATTGGACAGGT at -196 (score 7)
  rutR (Bcep18194_C6653): Transcriptional regulator RutR of pyrimidine catabolism, TetR family
